Reactive oxygen species reprogram macrophages to suppress antitumor immune response through the exosomal miR-155-5p/PD-L1 pathway
Reactive oxygen species reprogram macrophages to suppress antitumor immune response through the exosomal miR-155-5p/PD-L1 pathway. Xiang Li, et al. J Exp Clin Cancer Res. 2022;41:41. PMC8793215, F9

Graphic abstract. High level of ROS in cancer cells decrease tumor exosomal miR-155-5p that is taken up by macrophages to create an immunosuppressive microenvironment by upregulation of PD-L1 and other immunosuppressive factors that foster ovarian cancer development. Increase of tumor exo-miR-155 prevents ROS-mediated suppressive tumor immune response in ovarian cancer

Automatic matches of the figure's words to Homo sapiens gene names (unchecked): XK, NLRP1, IL18, IL6, CD274, PDCD1, RPL17
